EC 3.5.1.109: sphingomyelin deacylase (BRENDA)
Reaction: a D-glucosyl-N-acylsphingosine + H2O = a fatty acid + D-glucosyl-sphingosine
Class: Hydrolases > Acting on carbon-nitrogen bonds, other than peptide bonds > In linear amides
Synonyms: GC deacylase, GcSM deacylase, glucosylceramide deacylase, glucosylceramide sphingomyelin deacylase, SM deacylase, SM glucosylceramide GCer deacylase, SM-GCer deacylase, SMGCer deacylase, sphingomyelin glucosylceramide deacylase
MetaCyc pathways: sphingolipid biosynthesis (mammals); sphingomyelin metabolism

Protein in Homo sapiens: patients with atopic dermatitis [Higuchi 2000, Hara 2000]; studied in [Imokawa 2009, Ishibashi 2003]
Reaction and mechanism in Homo sapiens: a D-glucosyl-N-acylsphingosine + H2O = a carboxylate + D-glucosyl-sphingosine ((2)) [Higuchi 2000]; an N-acyl-sphingosylphosphorylcholine + H2O = a carboxylate + sphingosylphosphorylcholine ((1)) [Higuchi 2000]
Natural substrates and products in Homo sapiens: N-palmitoyl-D-glucosylsphingosine + H2O -> palmitic acid + D-glucosylsphingosine [Imokawa 2009]; N-palmitoyl-sphingosylphosphorylcholine + H2O -> palmitic acid + sphingosylphosphorylcholine [Imokawa 2009, Ishibashi 2003]
Substrates and products in Homo sapiens: no hydrolysis of N-palmitoylsphingosine [Higuchi 2000]; N-palmitoyl-D-glucosyl-sphingosine + H2O -> palmitic acid + D-glucosyl-sphingosine [Higuchi 2000]; N-palmitoyl-sphingosylphosphorylcholine + H2O -> palmitic acid + sphingosylphosphorylcholine [Higuchi 2000, Hara 2000]; 16-(9-anthroyloxy)hexadecanoyl-sphingosylphosphorylcholine + H2O -> 16-(9-anthroyloxy)hexadecanoic acid + sphingosylphosphorylcholine [Hara 2000]
Function in Homo sapiens: physiological function (glucosylceramide sphingomyelin deacylase, is expressed in the skin of patients with atopic dermatitis, which plays an important role in ceramide deficiency (including acylceramides) in the stratum corneum) [Higuchi 2000]; physiological function (the abnormal expression of sphingomyelin deacylase, which acts as a by-pass enzyme and competes with EC 3.1.4.12 (sphingomyelin phosphodiesterase) as well as EC 3.2.1.45 (glucosylceramidase) for N-acyl-sphingosylphosphorylcholine and D-glucosyl-N-acylsphingosine, respectively, is mainly responsible for the ceramide deficiency in patients with atopic dermatitis. The biogenesis of EC 3.1.4.12 (sphingomyelin phosphodiesterase) as well as EC 3.2.1.45 (glucosylceramidase) may be critical to the pathogenesis of atopic dermatitis) [Imokawa 2009]; physiological function (high-expression of sphingomyelin deacylase is an important determinant of ceramide deficiency leading to barrier disruption in atopic dermatitis. The enzyme is highly expressed in the epidermis of patients with atopic dermatitis, and competes with sphingomyelinase or beta-glucocerebrosidase for the common substrate sphingomyelin or glucosylceramide, which leads to the ceramide deficiency of the stratum corneum in atopic dermatitis) [Hara 2000]
Expression in Homo sapiens: up-regulated (upregulation in epidermis and stratum corneum of patients with atopic dermatitis) [Ishibashi 2003]
Source tissue in Homo sapiens: epidermis (of patients with atopic dermatitis) [Higuchi 2000]; stratum corneum (of patients with atopic dermatitis) [Higuchi 2000]; epidermis [Imokawa 2009]; stratum corneum (activity is enhanced more than 5fold in involved stratum corneum, more than 3fold in uninvolved stratum corneum, and approximately 3fold in the involved epidermis from patients with atopic dermatitis compared with healthy controls) [Imokawa 2009]; epidermis (in extracts of whole epidermis biopsies from patients with atopic dermatitis, sphingomyelin deacylase activities are significantly (3-fold) increased over healthy controls in the particulate fraction, whereas there is no significant difference in the activity of sphingomyelinase between atopic dermatitis and healthy control) [Hara 2000]; lymphocyte (in peripheral blood lymphocytes of patients with atopic dermatitis, there is no increase in activity compared with healthy controls) [Hara 2000]; stratum corneum (from lesional forearm skin (volar side) of patients with atopic dermatitis, sphingomyelin deacylase activity is at least 5times higher than in the stratum corneum of healthy controls. In stratum corneum from nonlesional skin of patients with atopic dermatitis, SM deacylase activity is at least three times higher than in healthy controls. Stratum corneum from contact dermatitis patients shows levels of sphingomyelin deacylase similar to healthy controls) [Hara 2000]; epidermis (upregulation in epidermis of patients with atopic dermatitis) [Ishibashi 2003]; stratum corneum (upregulation in stratum corneum of patients with atopic dermatitis) [Ishibashi 2003]
Subunits in Homo sapiens: monomer (1 * 40000, SDS-PAGE) [Higuchi 2000, Imokawa 2009]
Molecular weight in Homo sapiens: 40000 Da (1 * 40000, SDS-PAGE) [Higuchi 2000, Imokawa 2009]; 42000 Da (gel filtration) [Higuchi 2000]
pH optimum in Homo sapiens: 4.7 (assay at) [Higuchi 2000, Hara 2000]; 5 [Higuchi 2000, Imokawa 2009]; 7.4 (assay at) [Ishibashi 2003]
pH range in Homo sapiens: 4-7 (pH 4.0: about 35% of maximal activity, pH 7.0: about 70% of maximal activity) [Higuchi 2000]
Temperature optimum in Homo sapiens: 37 °C (assay at) [Higuchi 2000, Hara 2000, Ishibashi 2003]
pI in Homo sapiens: 4.2 (isoelectric focusing) [Higuchi 2000]; 4.2 (sphingomyelin deacylase activity, isoelectric focusing) [Imokawa 2009]
Application in Homo sapiens: medicine (glucosylceramide sphingomyelin deacylase, is expressed in the skin of patients with atopic dermatitis, which plays an important role in ceramide deficiency (including acylceramides) in the stratum corneum) [Higuchi 2000]
Names used in Homo sapiens: GcSM deacylase [Higuchi 2000]; glucosylceramide sphingomyelin deacylase [Higuchi 2000]; SM deacylase [Higuchi 2000, Hara 2000]; SM glucosylceramide GCer deacylase [Imokawa 2009]; SM-GCer deacylase [Imokawa 2009]; SMGCer deacylase [Imokawa 2009]; sphingomyelin glucosylceramide deacylase [Imokawa 2009]; GC deacylase [Ishibashi 2003]; glucosylceramide deacylase [Ishibashi 2003]

References:
[Higuchi 2000] Higuchi, K.; Hara, J.; Okamoto, R.; Kawashima, M.; Imokawa, G. The skin of atopic dermatitis patients contains a novel enzyme, glucosylceramide sphingomyelin deacylase, which cleaves the N-acyl linkage of sphingomyelin and glucosylceramide (2000), Biochem. J., 350, 747-756.
[Imokawa 2009] Imokawa, G. A possible mechanism underlying the ceramide deficiency in atopic dermatitis: expression of a deacylase enzyme that cleaves the N-acyl linkage of sphingomyelin and glucosylceramide (2009), J. Dermatol. Sci., 55, 1-9.
[Hara 2000] Hara, J.; Higuchi, K.; Okamoto, R.; Kawashima, M.; Imokawa, G. High-expression of sphingomyelin deacylase is an important determinant of ceramide deficiency leading to barrier disruption in atopic dermatitis (2000), J. Invest. Dermatol., 115, 406-413.
[Ishibashi 2003] Ishibashi, M.; Arikawa, J.; Okamoto, R.; Kawashima, M.; Takagi, Y.; Ohguchi, K.; Imokawa, G. Abnormal expression of the novel epidermal enzyme, glucosylceramide deacylase, and the accumulation of its enzymatic reaction product, glucosylsphingosine, in the skin of patients with atopic dermatitis (2003), Lab. Invest., 83, 397-408.